Transport systems of one family in the Transporter Classification Database (Auxiliary transport proteins).

MmpS4 protein
Example: MmpS4 of Mycobacterium smegmatis (A0QPN7) [Gram-positive bacteria]
Protein: A0QPN7 - MmpS4 protein - Mycobacterium smegmatis (strain ATCC 700084 / mc(2)155) - 1 TMS

MmpS5 auxillary protein; functions with MmpL5 in the export of siderophores (Wells et al. 2013) and various drugs. Upregulation gives rise to antibiotic resistance (Briffotaux et al. 2017). Verapamil and its metabolite norverapamil inhibit the M. tuberculosis MmpS5L5 efflux pump (TC# 2.A.6.5.8) to increase bedaquiline activity (Fountain et al. 2025).
Example: MmpS5 of Mycobacterium tuberculosis [Actinobacteria]
Protein: mmpS5 (P65381) - Probable transport accessory protein MmpS5 - Mycobacterium bovis (strain ATCC BAA-935 / AF2122/97) - 1 TMS - Membrane / Single-pass membrane protein

Uncharacterized protein of 180 aas and 1 TMS.
Example: UP of Rhodococcus wratislaviensis
Protein: X0R891 - Uncharacterized protein - Rhodococcus wratislaviensis NBRC 100605 - 1 TMS

Uncharacterized protein of 161 aas and 1 TMS.
Example: UP of Amycolatopsis decaplanina
Protein: M2ZD00 - Uncharacterized protein - Amycolatopsis decaplanina DSM 44594 - 1 TMS

Protein MmpS3 or LamA (Loss of asymmetry mutant A) of 299 aas with one very hydrophobic TMS at ~ residue 110. This protein is a component (subunit) of the complex involved in cell wall synthesis at the old pole. It is a mycobacterial divisome factor that when its gene is deleted, it collapses single-cell phenotypic heterogeneity (Rego et al. 2017). It coordinates lipid trafficking and is required for asymmetric polar growth in mycobacteria (Gupta et al. 2022).
Example: LamA of Mycobacterium tuberculosis
Protein: CCE37669 - CCE37669.1 mmpS3 - Mycobacterium tuberculosis UT205 - 1 TMS

The entry described above is The Mycobacterial Membrane Protein Small (MmpS) Family (TC 8.A.35).